MNXR123520: trans-delta2-cis,cis-delta17,35-C54:3-[acyl-carrier protein] reductase

Reaction: NADH (MNXM10) + a trans-delta2-cis,cis-delta17,35-C54:3-[acp] (MNXM13112) + H(+) (MNXM1) = a cis,cis-delta17,35-C54:2-[acp] (MNXM11035) + NAD(+) (MNXM8)
Mass and charge balanced.
Compounds:
- NADH (MNXM10; chebi:57945), C21H27N7O14P2, charge -2, SMILES NC(=O)C1=CN([C@@H]2O[C@H](COP(=O)([O-])OP(=O)([O-])OC[C@H]3O[C@@H](N4C=NC5=C4N=CN=C5N)[C@H](O)[C@@H]3O)[C@@H](O)[C@H]2O)C=CC1
- a trans-delta2-cis,cis-delta17,35-C54:3-[acp] (MNXM13112; metacycM:trans-D2-cis-cis-D17-35-C54-3-ACPs), C68H125N3O9PS*2, charge -1, SMILES [*]N[C@@H](COP(=O)([O-])OCC(C)(C)[C@@H](O)C(=O)NCCC(=O)NCCSC(=O)/C=C/CCCCCCCCCCCCC/C=C\CCCCCCCCCCCCCCCC/C=C\CCCCCCCCCCCCCCCCCC)C([*])=O
- H(+) (MNXM1; mnx:PROTON), H, charge 1, SMILES [H+]
- a cis,cis-delta17,35-C54:2-[acp] (MNXM11035; metacycM:cis-cis-D17-35-C54-2-ACPs), C68H127N3O9PS*2, charge -1, SMILES [*]N[C@@H](COP(=O)([O-])OCC(C)(C)[C@@H](O)C(=O)NCCC(=O)NCCSC(=O)CCCCCCCCCCCCCCC/C=C\CCCCCCCCCCCCCCCC/C=C\CCCCCCCCCCCCCCCCCC)C([*])=O
- NAD(+) (MNXM8; chebi:57540), C21H26N7O14P2, charge -1, SMILES NC(=O)C1=CC=C[N+]([C@@H]2O[C@H](COP(=O)([O-])OP(=O)([O-])OC[C@H]3O[C@@H](N4C=NC5=C4N=CN=C5N)[C@H](O)[C@@H]3O)[C@@H](O)[C@H]2O)=C1
EC numbers: 1.3.1.10 (enoyl-[acyl-carrier-protein] reductase (NADPH, Si-specific)); 1.3.1.118 (meromycolic acid enoyl-[acyl-carrier-protein] reductase)

The same reaction in each source database:
- MetaCyc RXN1G-276 (trans-delta2-cis,cis-delta17,35-C54:3-[acyl-carrier protein] reductase): a cis,cis-delta17,35-C54:2-[acp] + NAD+ <= a trans-delta2-cis,cis-delta17,35-C54:3-[acp] + NADH + H+
- ModelSEED rxn26604 (trans-delta2-cis,cis-delta17,35-C54:3-[acyl-carrier protein] reductase (NADPH, B-specific); RXN1G-276.c; trans-delta2-cis,cis-delta17,35-C54:3-[acyl-carrier protein] reductase): NADH + H+ + a trans-delta2-cis,cis-delta17,35-C54:3-[acp] = NAD + a cis,cis-delta17,35-C54:2-[acp]
- ModelSEED rxn38600 (trans-delta2-cis,cis-delta17,35-C54:3-[acyl-carrier protein] reductase (NADPH, B-specific); RXN1G-276.d; trans-delta2-cis,cis-delta17,35-C54:3-[acyl-carrier protein] reductase): NADH + H+ + a trans-delta2-cis,cis-delta17,35-C54:3-[acp] = NAD + a cis,cis-delta17,35-C54:2-[acp]
